Pathway figure: tmTNF-α induces DOX-resistance of breast cancer cells
Paper: Transmembrane TNF-alpha promotes chemoresistance in breast cancer cells. Zunyue Zhang, et al. Oncogene. 2018;37(25):3456-3470. PMC6013421, F7
Automatic matches of the figure's words to Homo sapiens gene names (unchecked): XIAP, MAPK3, EIF2AK3, MAPK1, BIRC2, BCL2L1, NFKBIA, BAX

Caption: tmTNF-α induces DOX-resistance of breast cancer cells via its reverse signaling. tmTNF-α can be overexpressed in breast cancer cells and tends to induce chemoresistance. tmTNF-α constitutively activates both ERK and NF-κB pathways through reverse signaling. tmTNF-α promotes GST-π expression via ERK pathway, leading to degradation and detoxification of DOX in tumor cells, and tmTNF-α-induced GST-π in turn further activates ERK pathway, forming a positive feedback to promote DOX-resistance. tmTNF-α can also upregulate antiapoptotic molecules via NF-κB pathway and downregulate proapoptotic molecule, resulting in survival and anti-apoptosis of tumor cells. Targeting tmTNF-α may sensitize tumor cells to chemotherapy
